Curated chemical-gene interactions, Comparative Toxicogenomics Database
Organism: Caenorhabditis elegans

Interactions in context:
- DJR-1.1 protein affects the susceptibility to the compound (PMID 16239214)
- PDR-1 protein affects the susceptibility to the compound (PMID 16239214)

Compound: stigmatellin (MeSH C041573)
